Pathway figure: Protein-protein interaction comprising the transforming growth factor B signaling pathway
Paper: Protein-protein interaction map is a key gateway into liver regeneration. Chao Xie, et al. World J Gastroenterol. 2010 Jul 28;16(28):3491-3498. PMC2909548, F3
Text mining of the figure suggests these Homo sapiens genes: TGFBR1, FBXO3, LGALS3, TOB1, RHOBTB1, SQSTM1, COL3A1, COL5A2, RAB34, RAC2, RIPK2, PLEK, RAB33B, CUL5, RGS3, COL1A2, UBB, DUSP6, JUN, STK35, PFN1, MKNK2, RHPN2, EFNA1, RRAS2, CHUK

Caption: A protein-protein interaction comprising the transforming growth factor β signaling pathway. This figure just lists the protein-protein interactions which correlated with transforming growth factor β type I receptor (TGFβ RI), TGFβ RII and Smads and all the proteins that directly interact with these three proteins which indicate that additional partners are not represented in this figure.
